Proposed interactions between progesterone receptor (PR) and Beta-catenin signaling during alveologenesis
Wnt signaling in breast organogenesis. Kata Boras-Granic, et al. Organogenesis. 2008 Apr-Jun;4(2):116-122. PMC2634257, F5

Proposed interactions between progesterone receptor (PR) and β-catenin signaling during alveologenesis. In the normal virgin mammary gland, PR induces a non-uniform PR expression pattern and competence to respond to β-catenin in alveolar progenitors (blue) during ductal maturation. During early pregnancy, PR-Wnt4 signaling induces expansion of ductal progenitors (yellow) to form side-branches through βcatenin-independent routes. PR and PRL (prolactin) cooperate to induce alveologenesis, a process that is β-catenin-dependent. Later in pregnancy, PR restrains and PRL promote alveolar differentiation. β-catenin is required for alveologenesis and may participate at multiple steps in the secretory differentiation pathway.
